Regulon: SCO5881 regulon
Organism: Streptomyces coelicolor A3(2)
Source: Abasy Atlas

Activated targets (1):
- redD (SCO5877), transcriptional regulator RedD: weak evidence

Repressed targets (1):
- SCO5881, response regulator: weak evidence

Targets with no stated sign (1):
- SCO4425, sigma-like protein: weak evidence
